Expression of tomato genes encoding Trp and IAA biosynthesis enzymes
Survey of Genes Involved in Biosynthesis, Transport, and Signaling of Phytohormones with Focus on Solanum lycopersicum. Stefan Simm, et al. Bioinform Biol Insights. 2016;10:185-207. PMC5038615, F2

Expression of tomato genes encoding Trp and IAA biosynthesis enzymes. Major routes and enzyme activities involved in auxin biosynthesis are represented as in with focus on the expression of corresponding co-orthologues, genes identified in the tomato genome. Relative transcript levels in different tissues and developmental stages are shown in the color code as indicated in the right lower corner.Notes: Analyzed samples in each row from left to right are: 1, root; 2, stem; 3, leaf; 4, flower; 5, fruit – mature green; 6, fruit – breaker stage; 7, fruit – ripening 10 days after turning red. Number and order of the rows at indicated co-orthologues corresponds to the presentation of expression data in . Genes coding for enzyme activities not yet identified in tomato are indicated by question mark. Color intensities of the arrows from light to dark orange indicate the general pathway expression at low, moderate, and high levels, respectively.
